Organism: Escherichia coli K-12 MG1655
Source: ECMDB

Proteins:
2-keto-4-pentenoate hydratase (mhpD, b0350, P77608); 4-hydroxy-2-oxovalerate aldolase (mhpE, b0352, P51020)

Metabolites:
2-Hydroxy-2,4-pentadienoate; 4-Hydroxy-2-oxopentanoate; Water

Pathway: Carbazole degradation (ec00629)